Enzyme: galactan endo-1,6-beta-galactosidase
EC 3.2.1.164
Class: Hydrolases > Glycosylases > Glycosidases, i.e. enzymes that hydrolyse O- and S-glycosyl compounds
Systematic name: endo-beta-(1->6)-galactanase
Also called: endo-1,6-beta-galactanase

Reaction:
Endohydrolysis of (1->6)-beta-D-galactosidic linkages in arabinogalactan proteins and (1->3):(1->6)-beta-galactans to yield galactose and (1->6)-beta-galactobiose as the final products

Comment:
The enzyme specifically hydrolyses 1,6-beta-D-galactooligosaccharides with a degree of polymerization (DP) higher than 3, and their acidic derivatives with 4-O-methylglucosyluronate or glucosyluronate groups at the non-reducing terminals [2]. 1,3-beta-D- and 1,4-beta-D-galactosyl residues cannot act as substrates. The enzyme can also hydrolyse alpha-L-arabinofuranosidase-treated arabinogalactan protein (AGP) extracted from radish roots [2,3]. AGPs are thought to be involved in many physiological events, such as cell division, cell expansion and cell death [3].

Orthologs:
galactan endo-1,6-beta-galactosidase (K18579)

History:
EC 3.2.1.164 created 2007

References:
Brillouet J-M et al. Purification and some properties of a novel endo-beta-(1->6)-D-galactanase from Aspergillus niger. Agric Biol Chem 55:1565-1571 (1991)
Okemoto K et al. Purification and characterization of an endo-beta-(1-->6)-galactanase from Trichoderma viride. Carbohydr Res 338:219-30 (2003) PMID:12543554
Kotake T et al. Molecular cloning and expression in Escherichia coli of a Trichoderma viride endo-beta-(1-->6)-galactanase gene. Biochem J 377:749-55 (2004) PMID:14565843
